MNXR142739: DM C120mclPHA

Reaction: C12:0-Medium-chain length Polyhydroxyalkanoate. [side 1] = C12:0-Medium-chain length Polyhydroxyalkanoate. [side 2]
Mass and charge balanced. Transport between compartments.
Compounds:
- C12:0-Medium-chain length Polyhydroxyalkanoate. (MNXM6199; biggM:C120mclPHA)

The same reaction in each source database:
- BiGG DM_C120mclPHA_c (DM C120mclPHA): C12:0-Medium-chain length Polyhydroxyalkanoate. [model boundary] = C12:0-Medium-chain length Polyhydroxyalkanoate. [cytosol]
